MNXR170183: [myosin-light-chain] phosphatase

Reaction: L-threonyl-[myosin light chain] + phosphate = O-phospho-L-threonyl-[myosin light chain] + H2O
Not balanced or not checked.
Compounds:
- L-threonyl-[myosin light chain] (MNXM1090691; rheaG:13686)
- phosphate (MNXM9; chebi:43474), HO4P, charge -2, SMILES [H]OP(=O)([O-])[O-]
- O-phospho-L-threonyl-[myosin light chain] (MNXM1090692; rheaG:13687)
- H2O (WATER; mnx:WATER), H2O, charge 0, SMILES [H]O[H]
EC numbers: 3.1.3.53 ([myosin-light-chain] phosphatase)

The same reaction in each source database:
- Rhea 53988: O-phospho-L-threonyl-[myosin light chain] + H2O = L-threonyl-[myosin light chain] + phosphate
